Organism: Schizosaccharomyces pombe
Source: Gene Ontology annotations (PomBase)

Targets (2):
- rpl1201 (SPCC16C4.13c), 60S ribosomal protein uL11: target of protein-lysine N-methyltransferase activity, direct assay, PMID 18195021
- rpl1202 (SPCC31H12.04c), 60S ribosomal protein uL11: target of protein-lysine N-methyltransferase activity, direct assay, PMID 18195021

Protein: set11
Regulator gene: SPCC1223.04c, ribosomal protein lysine methyltransferase Set11
